bromadiolone
Chrysemys picta, Comparative Toxicogenomics Database, MeSH C021636

Interactions in context:
- bromadiolone inhibits the reaction [[6-fluorotestosterone co-treated with Norgestrel] binds to and results in increased activity of AR protein] (PMID 33049310)
- bromadiolone binds to and results in decreased activity of ESR1 protein (PMID 33049310)
